Pathway figure: Various natural compounds (EGCG, emodin, quercetin and crocin) inhibit HCC through interconnected signaling pathways
Paper: Advancements in Utilizing Natural Compounds for Modulating Autophagy in Liver Cancer: Molecular Mechanisms and Therapeutic Targets. Md Ataur Rahman, et al. Cells. 2024 Jul;13(14). PMC11274515, F3
Automatic matches of the figure's words to Homo sapiens gene names (unchecked): MTOR, NDUFA13, TNF

Caption: The various natural compounds (EGCG, emodin, quercetin and crocin) inhibit HCC through interconnected signaling pathways. Figure made with BioRender.com
